propionaldehyde
Mus musculus, Comparative Toxicogenomics Database, MeSH C005556

Propionaldehyde results in increased activity of protein:
- Slc2a1 (PMID 20955755)

Interactions in context:
- ALDH1A1 protein results in increased metabolism of propionaldehyde (PMID 21256123)
- ALDH3A1 protein results in increased metabolism of propionaldehyde (PMID 21256123)
- [propionaldehyde co-treated with Glucose deficiency] results in decreased activity of SLC2A1 protein (PMID 20955755)
